Organism: Homo sapiens

Steps in order:

Step 1: RND1 binds GTP
RND1 binds GTP with approximately 100 times higher affinity than GDP and is thus considered to be constitutively active (Nobes et al. 1998).
Reaction: GTP [cytosol] + RND1 [plasma membrane] => RND1:GTP [plasma membrane]
Where:
  RND1:GTP = complex of GTP, RND1
Evidence (PubMed): 9531558
Followed by: step 2

Step 2: RND1 binds effectors
Active GTP-bound RND1 binds the following effectors:
ARHGAP5 (Wennerberg et al. 2003; Bagci et al. 2020)
FRS2 (Harada et al. 2005)
FRS3 (Harada et al. 2005)
GRB7 (Vayssiere et al. 2000)
PLEKHG5 (Goh and Manser 2010)
PLXNA1 (Zanata et al. 2002)
STIP1 (de Souza et al. 2014)
STMN2 (Li et al. 2009)
UBXN11 (Katoh et al. 2002)
The following candidate RND1 effectors were reported in the high throughput screen by Bagci et al. 2020 or have been reported as RND1 effectors in some but not all studies:
ALDH3A2 (Bagci et al. 2020)
ANKRD26 (Bagci et al. 2020)
ARHGAP35 (Wennerberg et al. 2003, Mori et al. 2009: binding to active RND1; Bagci et al. 2020: no binding to active RND1)
CAV1 (Bagci et al. 2020)
CCDC88A (Bagci et al. 2020)
CPD (Bagci et al. 2020)
DEPDC1B (Bagci et al. 2020)
DLG5 (Bagci et al. 2020)
DSP (Bagci et al. 2020)
DST (Bagci et al. 2020)
EPHA2 (Bagci et al. 2020)
EPSTI1 (Bagci et al. 2020)
FAM135A (Bagci et al. 2020)
FAM83B (Bagci et al. 2020)
FLOT2 (Bagci et al. 2020)
KIDINS220 (Bagci et al. 2020)
KIF14 (Bagci et al. 2020)
LEMD3 (Bagci et al. 2020)
MUC13 (Bagci et al. 2020)
PKP4 (Bagci et al. 2020)
PIK3R1 (Bagci et al. 2020)
PIK3R2 (Bagci et al. 2020)
PTPN13 (Bagci et al. 2020)
RASAL2 (Bagci et al. 2020)
RBMX (Bagci et al. 2020)
RRAS2 (Bagci et al. 2020)
TFRC (Bagci et al. 2020)
TMEM59 (Bagci et al. 2020)
TXNL1 (Bagci et al. 2020)
VANGL1 (Bagci et al. 2020)
VANGL2 (Bagci et al. 2020)
WDR6 (Bagci et al. 2020)
RND1 does not interact with the following putative effectors that bind to active RND2 and/or RND3:
CKAP4 (Bagci et al. 2020)
CKB (Bagci et al. 2020)
DDX4 (Bagci et al. 2020)
DSG1 (Bagci et al. 2020)
FNBP1 (Bagci et al. 2020)
GOLGA3 (Bagci et al. 2020)
KTN1 (Bagci et al. 2020)
LRRC1 (Bagci et al. 2020)
NISCH (Bagci et al. 2020)
NUDC (Bagci et al. 2020)
PICALM (Bagci et al. 2020)
SCRIB (Bagci et al. 2020)
SEMA4F (Bagci et al. 2020)
TMOD3 (Bagci et al. 2020)
UHRF1BP1L (Bagci et al. 2020)
Reaction: RND1:GTP [plasma membrane] + RND1 effectors [cytosol] => RND1:GTP:RND1 effectors [plasma membrane]
Where:
  RND1 effectors = any of ARHGAP5, FRS2, FRS3, GRB7, PLEKHG5, PLXNA1, STIP1, STMN2, UBXN11, ALDH3A2, ANKRD26, ARHGAP35, CAV1, CCDC88A, CPD, Depdc1B, DLG5, DSP, DST, EphA2, EPSTI1, FAM135A, FAM83B (SACK1B), FLOT2, KIDINS220, KIF14, LEMD3(2-911), MUC13, PIK3R1, PIK3R2, PKP4, PTPN13, RASAL2, RBMX, RRAS2, TFRC(1-760), TMEM59, TXNL1, VANGL1, VANGL2, WDR6
  RND1:GTP:RND1 effectors = complex of RND1:GTP, RND1 effectors
Evidence (PubMed): 31871319, 11784792, 18996843, 12842009, 20811643, 10664463, 19103606, 11940653, 15738000, 24690281

Participating genes (42): ALDH3A2, ANKRD26, ARHGAP35, ARHGAP5, CAV1, CCDC88A, CPD, DEPDC1B, DLG5, DSP, DST, EPHA2, EPSTI1, FAM135A, FLOT2, FRS2, FRS3, GRB7, KIDINS220, KIF14, LEMD3, MUC13, PIK3R1, PIK3R2, PKP4, PLEKHG5, PLXNA1, PTPN13, RASAL2, RBMX, RND1, RRAS2, SACK1B, STIP1, STMN2, TFRC, TMEM59, TXNL1, UBXN11, VANGL1, VANGL2, WDR6

These steps make up the pathway: RND1 GTPase cycle
Reactome R-HSA-9696273

Part of: RHO GTPase cycle

RND1 is an atypical RHO GTPase from the RND subfamily. RND1 is constitutively bound to GTP and lacks GTPase activity. No guanine nucleotide exchange factors (GEFs), GTPase activator proteins (GAPs) or guanine nucleotide dissociation inhibitors (GDIs) act on RND1. RND1 localizes to the plasma membrane, but can be extracted from the plasma membrane and sequestered to the cytosol upon phosphorylation-induced binding to 14-3-3 protein. RND1 antagonizes RHOA, leading to reduced actomyosin contractility and loss of stress fibers and focal adhesions, which results in a rounded cell phenotype. RND1 plays a role in embryogenesis, neuronal development, myometrium changes during pregnancy, and angiogenesis. RND1 is frequently downregulated in cancer and is implicated as a tumor suppressor, but may play an oncogenic role in some cancer types. RND1 expression increases in response to anti-cancer agents and in may be involved in resistance to treatment. For review, please refer to Mouly et al. 2019.
Evidence (PubMed): 31344837